Drug: Ferric carboxymaltose (JAN/USAN/INN)
KEGG drug D08920
Also called: Injectafer (TN); Ferinject (TN)

Efficacy
  Hematinic, Supplement (iron)

Classification
  Therapeutic category of drugs in Japan > 3  Agents affecting metabolism > 32  Nutrients, tonics > 322  Mineral preparations > 3222  Iron compounds
  New drug approvals in Japan [br08318.html] > Drugs with new active ingredients

Comment
  Treatment of patients with iron deficiency anemia
  Therapeutic category: 3222
  Product: D08920<JP/US>

Cross-references
  CAS: 9007-72-1
  PubChem: 96025603
